Reaction: NAD+ + 1,2,3-Heptanetriol <-> Unknown + NADH + H+ (SABIO-RK)

Ovis aries: L-iditol 2-dehydrogenase (EC 1.1.1.14), SORD (P07846). Source: Substrate specificity of sheep liver sorbitol dehydrogenase (PMID 9461546).
  - 1,2,3-Heptanetriol + NAD+ => H+ + Unknown + NADH; tissue liver; pH 9.9, 23.5 °C; concentration(NAD+) 0.001 M, Km(1,2,3-Heptanetriol) 0.00038 M, kcat/Km(1,2,3-Heptanetriol) 4.474e+06 M^-1 s^-1, kcat 1.7 s^-1, concentration(1,2,3-Heptanetriol) 0.0001 to 0.002 M